MNXR156420: Transport of 7-Hydroxy-Octanoate, Extracellular

Reaction: 7-Hydroxy-Octanoate [side 1] = 7-Hydroxy-Octanoate [side 2]
Mass and charge balanced. Transport between compartments.
Compounds:
- 7-Hydroxy-Octanoate (MNXM39121; biggM:7ohocata), C8H15O3, charge -1, SMILES CC(O)CCCCCC(=O)[O-]

The same reaction in each source database:
- BiGG 7OHOCTAte (Transport of 7-Hydroxy-Octanoate, Extracellular): 7-Hydroxy-Octanoate [extracellular] = 7-Hydroxy-Octanoate [cytosol]
- BiGG EX_7ohocata_e (Exchange of 7-Hydroxy-Octanoate): 7-Hydroxy-Octanoate [model boundary] = 7-Hydroxy-Octanoate [extracellular]
- VMH 7OHOCTAte: 7-Hydroxy-Octanoate [cytosol] => 7-Hydroxy-Octanoate [extracellular]
